MNXR155141: Transport (ATP-Dependent) into Extracellular Space

Reaction: H(+) (MNXM1) [side 1] + ADP (MNXM40333) [side 1] + 11-dehydrothromboxane B2 (MNXM741656) [side 2] + phosphate (MNXM9) [side 1] = ATP (MNXM3) [side 1] + 11-dehydrothromboxane B2 (MNXM741656) [side 1] + H2O (WATER) [side 1]
Mass and charge balanced. Transport between compartments.

The same reaction in each source database:
- BiGG CE1447te (Transport (ATP-Dependent) into Extracellular Space): ADP C10H12N5O10P2 [cytosol] + H+ [cytosol] + Phosphate [cytosol] + 11-dehydrothromboxane B2 [extracellular] = ATP C10H12N5O13P3 [cytosol] + H2O H2O [cytosol] + 11-dehydrothromboxane B2 [cytosol]
